Curated chemical-gene interactions, Comparative Toxicogenomics Database (part 5 of 7)
Organism: Mus musculus

- [the compound co-treated with sodium arsenite co-treated with monomethylarsonic acid co-treated with Cacodylic Acid] results in decreased expression of MKX mRNA (PMID 34876320)
- [the compound co-treated with sodium arsenite co-treated with monomethylarsonic acid co-treated with Cacodylic Acid] results in increased expression of MNDAL mRNA (PMID 34876320)
- [the compound co-treated with sodium arsenite co-treated with monomethylarsonic acid co-treated with Cacodylic Acid] results in decreased expression of MPTX2 mRNA (PMID 34876320)
- [the compound co-treated with sodium arsenite co-treated with monomethylarsonic acid co-treated with Cacodylic Acid] results in decreased expression of MROH6 mRNA (PMID 34876320)
- [the compound co-treated with sodium arsenite co-treated with monomethylarsonic acid co-treated with Cacodylic Acid] results in decreased expression of MROH7 mRNA (PMID 34876320)
- [the compound co-treated with sodium arsenite co-treated with monomethylarsonic acid co-treated with Cacodylic Acid] results in increased expression of MS4A1 mRNA (PMID 34876320)
- [the compound co-treated with sodium arsenite co-treated with monomethylarsonic acid co-treated with Cacodylic Acid] results in increased expression of MS4A18 mRNA (PMID 34876320)
- [the compound co-treated with sodium arsenite co-treated with monomethylarsonic acid co-treated with Cacodylic Acid] results in increased expression of MS4A4B mRNA (PMID 34876320)
- [the compound co-treated with sodium arsenite co-treated with monomethylarsonic acid co-treated with Cacodylic Acid] results in increased expression of MS4A6B mRNA (PMID 34876320)
- [the compound co-treated with sodium arsenite co-treated with monomethylarsonic acid co-treated with Cacodylic Acid] results in increased expression of MSTO1 mRNA (PMID 34876320)
- [the compound co-treated with sodium arsenite co-treated with monomethylarsonic acid co-treated with Cacodylic Acid] results in increased expression of MT1 mRNA (PMID 34876320)
- [the compound co-treated with sodium arsenite co-treated with monomethylarsonic acid co-treated with Cacodylic Acid] results in increased expression of MT4 mRNA (PMID 34876320)
- MTHFR gene mutant form results in increased susceptibility to the compound (PMID 24384392)
- Metformin inhibits the reaction [[the compound results in increased abundance of Arsenic] which results in increased expression of MTR mRNA] (PMID 37759824)
- Resveratrol inhibits the reaction [[the compound results in increased abundance of Arsenic] which results in increased expression of MTR mRNA] (PMID 37759824)
- [the compound results in increased abundance of Arsenic] which results in increased expression of MTR mRNA (PMID 37759824)
- [the compound co-treated with sodium arsenite co-treated with monomethylarsonic acid co-treated with Cacodylic Acid] results in decreased expression of MT-RNR1 mRNA (PMID 34876320)
- [the compound co-treated with sodium arsenite co-treated with monomethylarsonic acid co-treated with Cacodylic Acid] results in decreased expression of MT-RNR2 mRNA (PMID 34876320)
- [the compound co-treated with sodium arsenite co-treated with monomethylarsonic acid co-treated with Cacodylic Acid] results in increased expression of MVD mRNA (PMID 34876320)
- [the compound co-treated with sodium arsenite co-treated with monomethylarsonic acid co-treated with Cacodylic Acid] results in increased expression of MVK mRNA (PMID 34876320)
- [the compound co-treated with sodium arsenite co-treated with monomethylarsonic acid co-treated with Cacodylic Acid] results in decreased expression of MX1 mRNA (PMID 34876320)
- [the compound co-treated with sodium arsenite co-treated with monomethylarsonic acid co-treated with Cacodylic Acid] results in increased expression of MXD3 mRNA (PMID 34876320)
- [the compound co-treated with sodium arsenite co-treated with monomethylarsonic acid co-treated with Cacodylic Acid] results in increased expression of MYBL1 mRNA (PMID 34876320)
- [the compound co-treated with sodium arsenite co-treated with monomethylarsonic acid co-treated with Cacodylic Acid] results in increased expression of MYO1G mRNA (PMID 34876320)
- [the compound co-treated with sodium arsenite co-treated with monomethylarsonic acid co-treated with Cacodylic Acid] results in decreased expression of MYOT mRNA (PMID 34876320)
- [the compound co-treated with sodium arsenite co-treated with monomethylarsonic acid co-treated with Cacodylic Acid] results in increased expression of MZB1 mRNA (PMID 34876320)
- [the compound co-treated with sodium arsenite co-treated with monomethylarsonic acid co-treated with Cacodylic Acid] results in increased expression of NAALADL1 mRNA (PMID 34876320)
- [the compound co-treated with sodium arsenite co-treated with monomethylarsonic acid co-treated with Cacodylic Acid] results in increased expression of NAPSA mRNA (PMID 34876320)
- [the compound co-treated with sodium arsenite co-treated with monomethylarsonic acid co-treated with Cacodylic Acid] results in increased expression of NCF1 mRNA (PMID 34876320)
- [the compound co-treated with sodium arsenite co-treated with monomethylarsonic acid co-treated with Cacodylic Acid] results in increased expression of NCMAP mRNA (PMID 34876320)
- [the compound co-treated with sodium arsenite co-treated with monomethylarsonic acid co-treated with Cacodylic Acid] results in increased expression of NDRG1 mRNA (PMID 34876320)
- [the compound co-treated with sodium arsenite co-treated with monomethylarsonic acid co-treated with Cacodylic Acid] results in increased expression of NDST3 mRNA (PMID 34876320)
- [the compound co-treated with sodium arsenite co-treated with monomethylarsonic acid co-treated with Cacodylic Acid] results in decreased expression of NEAT1 mRNA (PMID 34876320)
- [the compound co-treated with sodium arsenite co-treated with monomethylarsonic acid co-treated with Cacodylic Acid] results in increased expression of NEB mRNA (PMID 34876320)
- [the compound co-treated with sodium arsenite co-treated with monomethylarsonic acid co-treated with Cacodylic Acid] results in increased expression of NECTIN1 mRNA (PMID 34876320)
- Ellagic Acid inhibits the reaction [the compound results in decreased expression of NFE2L2 mRNA] (PMID 30503583)
- ferulic acid inhibits the reaction [the compound results in decreased expression of NFE2L2 mRNA] (PMID 30503583)
- [the compound co-treated with sodium arsenite co-treated with monomethylarsonic acid co-treated with Cacodylic Acid] results in decreased expression of NFIL3 mRNA (PMID 34876320)
- [the compound co-treated with sodium arsenite co-treated with monomethylarsonic acid co-treated with Cacodylic Acid] results in decreased expression of NIBAN3 mRNA (PMID 34876320)
- [the compound co-treated with sodium arsenite co-treated with monomethylarsonic acid co-treated with Cacodylic Acid] results in increased expression of NIPAL4 mRNA (PMID 34876320)
- [the compound co-treated with sodium arsenite co-treated with monomethylarsonic acid co-treated with Cacodylic Acid] results in decreased expression of NLRP9B mRNA (PMID 34876320)
- [the compound co-treated with sodium arsenite co-treated with monomethylarsonic acid co-treated with Cacodylic Acid] results in increased expression of NMU mRNA (PMID 34876320)
- [the compound co-treated with sodium arsenite co-treated with monomethylarsonic acid co-treated with Cacodylic Acid] results in decreased expression of NOCT mRNA (PMID 34876320)
- [the compound co-treated with sodium arsenite co-treated with monomethylarsonic acid co-treated with Cacodylic Acid] results in increased expression of NOMO1 mRNA (PMID 34876320)
- the compound inhibits the reaction [Lipopolysaccharides results in increased activity of NOS2 protein] (PMID 18838692)
- [the compound co-treated with sodium arsenite co-treated with monomethylarsonic acid co-treated with Cacodylic Acid] results in decreased expression of NPAS4 mRNA (PMID 34876320)
- [the compound co-treated with sodium arsenite co-treated with monomethylarsonic acid co-treated with Cacodylic Acid] results in increased expression of NPFFR1 mRNA (PMID 34876320)
- [the compound co-treated with sodium arsenite co-treated with monomethylarsonic acid co-treated with Cacodylic Acid] results in decreased expression of NR0B2 mRNA (PMID 34876320)
- Fluoxetine affects the reaction [the compound affects the expression of NR3C1 protein] (PMID 24952232)
- [the compound co-treated with sodium arsenite co-treated with monomethylarsonic acid co-treated with Cacodylic Acid] results in decreased expression of NT5E mRNA (PMID 34876320)
- [the compound co-treated with sodium arsenite co-treated with monomethylarsonic acid co-treated with Cacodylic Acid] results in increased expression of NUGGC mRNA (PMID 34876320)
- [the compound co-treated with sodium arsenite co-treated with monomethylarsonic acid co-treated with Cacodylic Acid] results in increased expression of NXPE3 mRNA (PMID 34876320)
- [the compound co-treated with sodium arsenite co-treated with monomethylarsonic acid co-treated with Cacodylic Acid] results in increased expression of NXPE4 mRNA (PMID 34876320)
- [the compound co-treated with sodium arsenite co-treated with monomethylarsonic acid co-treated with Cacodylic Acid] results in decreased expression of NYX mRNA (PMID 34876320)
- [the compound co-treated with sodium arsenite co-treated with monomethylarsonic acid co-treated with Cacodylic Acid] results in decreased expression of OAS2 mRNA (PMID 34876320)
- [the compound co-treated with sodium arsenite co-treated with monomethylarsonic acid co-treated with Cacodylic Acid] results in decreased expression of OR10J2 mRNA (PMID 34876320)
- [the compound co-treated with sodium arsenite co-treated with monomethylarsonic acid co-treated with Cacodylic Acid] results in increased expression of OSR2 mRNA (PMID 34876320)
- [the compound co-treated with sodium arsenite co-treated with monomethylarsonic acid co-treated with Cacodylic Acid] results in increased expression of OXCT2A mRNA (PMID 34876320)
- [the compound co-treated with sodium arsenite co-treated with monomethylarsonic acid co-treated with Cacodylic Acid] results in increased expression of P2RY10 mRNA (PMID 34876320)
- [the compound co-treated with sodium arsenite co-treated with monomethylarsonic acid co-treated with Cacodylic Acid] results in decreased expression of P4HA1 mRNA (PMID 34876320)
- [the compound co-treated with sodium arsenite co-treated with monomethylarsonic acid co-treated with Cacodylic Acid] results in increased expression of PARVG mRNA (PMID 34876320)
- [the compound co-treated with sodium arsenite co-treated with monomethylarsonic acid co-treated with Cacodylic Acid] results in increased expression of PAX5 mRNA (PMID 34876320)
- [the compound co-treated with sodium arsenite co-treated with monomethylarsonic acid co-treated with Cacodylic Acid] results in decreased expression of PAX6 mRNA (PMID 34876320)
- [the compound co-treated with sodium arsenite co-treated with monomethylarsonic acid co-treated with Cacodylic Acid] results in increased expression of PBP2 mRNA (PMID 34876320)
- [the compound co-treated with sodium arsenite co-treated with monomethylarsonic acid co-treated with Cacodylic Acid] results in increased expression of PCDH15 mRNA (PMID 34876320)
- [the compound co-treated with sodium arsenite co-treated with monomethylarsonic acid co-treated with Cacodylic Acid] results in increased expression of PCDHB9 mRNA (PMID 34876320)
- [the compound co-treated with sodium arsenite co-treated with monomethylarsonic acid co-treated with Cacodylic Acid] results in increased expression of PCDHGB1 mRNA (PMID 34876320)
- [the compound co-treated with sodium arsenite co-treated with monomethylarsonic acid co-treated with Cacodylic Acid] results in increased expression of PCED1B mRNA (PMID 34876320)
- [the compound co-treated with sodium arsenite co-treated with monomethylarsonic acid co-treated with Cacodylic Acid] results in increased expression of PCSK9 mRNA (PMID 34876320)
- [the compound co-treated with sodium arsenite co-treated with monomethylarsonic acid co-treated with Cacodylic Acid] results in decreased expression of PHLDA1 mRNA (PMID 34876320)
- [the compound co-treated with sodium arsenite co-treated with monomethylarsonic acid co-treated with Cacodylic Acid] results in increased expression of PITX1 mRNA (PMID 34876320)
- [the compound co-treated with sodium arsenite co-treated with monomethylarsonic acid co-treated with Cacodylic Acid] results in decreased expression of PLA2G2A mRNA (PMID 34876320)
- [the compound co-treated with sodium arsenite co-treated with monomethylarsonic acid co-treated with Cacodylic Acid] results in increased expression of PLA2G2D mRNA (PMID 34876320)
- [the compound co-treated with sodium arsenite co-treated with monomethylarsonic acid co-treated with Cacodylic Acid] results in increased expression of PLA2G4F mRNA (PMID 34876320)
- [the compound co-treated with sodium arsenite co-treated with monomethylarsonic acid co-treated with Cacodylic Acid] results in decreased expression of PLAUR mRNA (PMID 34876320)
- [the compound co-treated with sodium arsenite co-treated with monomethylarsonic acid co-treated with Cacodylic Acid] results in decreased expression of PLB1 mRNA (PMID 34876320)
- [the compound co-treated with sodium arsenite co-treated with monomethylarsonic acid co-treated with Cacodylic Acid] results in increased expression of PLD4 mRNA (PMID 34876320)
- [the compound co-treated with sodium arsenite co-treated with monomethylarsonic acid co-treated with Cacodylic Acid] results in increased expression of PLEK mRNA (PMID 34876320)
- [the compound co-treated with sodium arsenite co-treated with monomethylarsonic acid co-treated with Cacodylic Acid] results in decreased expression of PLEKHG4 mRNA (PMID 34876320)
- [the compound co-treated with sodium arsenite co-treated with monomethylarsonic acid co-treated with Cacodylic Acid] results in decreased expression of PLET1 mRNA (PMID 34876320)
- [the compound co-treated with sodium arsenite co-treated with monomethylarsonic acid co-treated with Cacodylic Acid] results in decreased expression of PLET1OS mRNA (PMID 34876320)
- [the compound co-treated with sodium arsenite co-treated with monomethylarsonic acid co-treated with Cacodylic Acid] results in decreased expression of PLK3 mRNA (PMID 34876320)
- [the compound co-treated with sodium arsenite co-treated with monomethylarsonic acid co-treated with Cacodylic Acid] results in increased expression of PLXNC1 mRNA (PMID 34876320)
- [the compound co-treated with sodium arsenite co-treated with monomethylarsonic acid co-treated with Cacodylic Acid] results in decreased expression of PMAIP1 mRNA (PMID 34876320)
- [the compound co-treated with sodium arsenite co-treated with monomethylarsonic acid co-treated with Cacodylic Acid] results in decreased expression of PNPLA1 mRNA (PMID 34876320)
- [the compound co-treated with sodium arsenite co-treated with monomethylarsonic acid co-treated with Cacodylic Acid] results in decreased expression of PNPLA3 mRNA (PMID 34876320)
- [the compound co-treated with sodium arsenite co-treated with monomethylarsonic acid co-treated with Cacodylic Acid] results in increased expression of POU2AF1 mRNA (PMID 34876320)
- [the compound co-treated with sodium arsenite co-treated with monomethylarsonic acid co-treated with Cacodylic Acid] results in increased expression of POU2F2 mRNA (PMID 34876320)
- Ellagic Acid inhibits the reaction [the compound results in increased expression of PPARGC1A mRNA] (PMID 30503583)
- ferulic acid inhibits the reaction [the compound results in increased expression of PPARGC1A mRNA] (PMID 30503583)
- [the compound co-treated with sodium arsenite co-treated with monomethylarsonic acid co-treated with Cacodylic Acid] results in increased expression of PPP1R16B mRNA (PMID 34876320)
- [the compound co-treated with sodium arsenite co-treated with monomethylarsonic acid co-treated with Cacodylic Acid] results in increased expression of PRAMEL34 mRNA (PMID 34876320)
- 2-(1-(3-dimethylaminopropyl)-5-methoxyindol-3-yl)-3-(1H-indol-3-yl)maleimide inhibits the reaction [the compound results in increased expression of PRDX1 protein] (PMID 11796722)
- 4-(4-fluorophenyl)-2-(4-hydroxyphenyl)-5-(4-pyridyl)imidazole affects the reaction [the compound results in increased expression of PRDX1 mRNA] (PMID 11796722)
- 4-(4-fluorophenyl)-2-(4-hydroxyphenyl)-5-(4-pyridyl)imidazole inhibits the reaction [the compound results in increased expression of PRDX1 protein] (PMID 11796722)
- Dactinomycin inhibits the reaction [the compound results in increased expression of PRDX1 mRNA] (PMID 11796722)
- Dactinomycin inhibits the reaction [the compound results in increased expression of PRDX1 protein] (PMID 11796722)
- rottlerin inhibits the reaction [the compound results in increased expression of PRDX1 mRNA] (PMID 11796722)
- rottlerin inhibits the reaction [the compound results in increased expression of PRDX1 protein] (PMID 11796722)
- SB 203580 inhibits the reaction [the compound results in increased expression of PRDX1 protein] (PMID 11796722)
- Staurosporine inhibits the reaction [the compound results in increased expression of PRDX1 protein] (PMID 11796722)
- [the compound co-treated with sodium arsenite co-treated with monomethylarsonic acid co-treated with Cacodylic Acid] results in increased expression of PRR5L mRNA (PMID 34876320)
- [the compound co-treated with sodium arsenite co-treated with monomethylarsonic acid co-treated with Cacodylic Acid] results in decreased expression of PRSS16 mRNA (PMID 34876320)
- [the compound co-treated with sodium arsenite co-treated with monomethylarsonic acid co-treated with Cacodylic Acid] results in increased expression of PTGFR mRNA (PMID 34876320)
- [the compound co-treated with epigallocatechin gallate] affects the expression of PTH protein (PMID 37797956)
- [the compound co-treated with Quercetin] affects the expression of PTH protein (PMID 37797956)
- [the compound co-treated with Resveratrol] affects the expression of PTH protein (PMID 37797956)
- [the compound co-treated with tannic acid] affects the expression of PTH protein (PMID 37797956)
- [the compound co-treated with sodium arsenite co-treated with monomethylarsonic acid co-treated with Cacodylic Acid] results in increased expression of PTPN7 mRNA (PMID 34876320)
- [the compound co-treated with sodium arsenite co-treated with monomethylarsonic acid co-treated with Cacodylic Acid] results in increased expression of PTPRC mRNA (PMID 34876320)
- [the compound co-treated with sodium arsenite co-treated with monomethylarsonic acid co-treated with Cacodylic Acid] results in increased expression of PTPRCAP mRNA (PMID 34876320)
- [the compound co-treated with sodium arsenite co-treated with monomethylarsonic acid co-treated with Cacodylic Acid] results in increased expression of QRFPR mRNA (PMID 34876320)
- [the compound co-treated with sodium arsenite co-treated with monomethylarsonic acid co-treated with Cacodylic Acid] results in increased expression of RAB33A mRNA (PMID 34876320)
- [the compound co-treated with sodium arsenite co-treated with monomethylarsonic acid co-treated with Cacodylic Acid] results in decreased expression of RAD51C mRNA (PMID 34876320)
- [the compound co-treated with sodium arsenite co-treated with monomethylarsonic acid co-treated with Cacodylic Acid] results in decreased expression of RADX mRNA (PMID 34876320)
- [the compound co-treated with sodium arsenite co-treated with monomethylarsonic acid co-treated with Cacodylic Acid] results in increased expression of RASAL3 mRNA (PMID 34876320)
- [the compound co-treated with sodium arsenite co-treated with monomethylarsonic acid co-treated with Cacodylic Acid] results in increased expression of RASD1 mRNA (PMID 34876320)
- [the compound co-treated with sodium arsenite co-treated with monomethylarsonic acid co-treated with Cacodylic Acid] results in increased expression of RASGRP3 mRNA (PMID 34876320)
- [the compound co-treated with sodium arsenite co-treated with monomethylarsonic acid co-treated with Cacodylic Acid] results in decreased expression of RASL11A mRNA (PMID 34876320)
- [the compound co-treated with sodium arsenite co-treated with monomethylarsonic acid co-treated with Cacodylic Acid] results in decreased expression of RDH16 mRNA (PMID 34876320)
- [the compound co-treated with sodium arsenite co-treated with monomethylarsonic acid co-treated with Cacodylic Acid] results in decreased expression of RDH16F2 mRNA (PMID 34876320)
- [the compound co-treated with sodium arsenite co-treated with monomethylarsonic acid co-treated with Cacodylic Acid] results in decreased expression of REC114 mRNA (PMID 34876320)
- [the compound co-treated with sodium arsenite co-treated with monomethylarsonic acid co-treated with Cacodylic Acid] results in decreased expression of REC8 mRNA (PMID 34876320)
- [the compound co-treated with sodium arsenite co-treated with monomethylarsonic acid co-treated with Cacodylic Acid] results in increased expression of REEP6 mRNA (PMID 34876320)
- [the compound co-treated with sodium arsenite co-treated with monomethylarsonic acid co-treated with Cacodylic Acid] results in decreased expression of REG2 mRNA (PMID 34876320)
- [the compound co-treated with sodium arsenite co-treated with monomethylarsonic acid co-treated with Cacodylic Acid] results in increased expression of REG3B mRNA (PMID 34876320)
- [the compound co-treated with sodium arsenite co-treated with monomethylarsonic acid co-treated with Cacodylic Acid] results in increased expression of REG3G mRNA (PMID 34876320)
- [the compound co-treated with sodium arsenite co-treated with monomethylarsonic acid co-treated with Cacodylic Acid] results in decreased expression of RELL2 mRNA (PMID 34876320)
- [the compound co-treated with sodium arsenite co-treated with monomethylarsonic acid co-treated with Cacodylic Acid] results in increased expression of RETNLA mRNA (PMID 34876320)
- [the compound co-treated with sodium arsenite co-treated with monomethylarsonic acid co-treated with Cacodylic Acid] results in decreased expression of RGL3 mRNA (PMID 34876320)
- [the compound co-treated with sodium arsenite co-treated with monomethylarsonic acid co-treated with Cacodylic Acid] results in decreased expression of RGS1 mRNA (PMID 34876320)
- [the compound co-treated with sodium arsenite co-treated with monomethylarsonic acid co-treated with Cacodylic Acid] results in increased expression of RHOH mRNA (PMID 34876320)
- [the compound co-treated with sodium arsenite co-treated with monomethylarsonic acid co-treated with Cacodylic Acid] results in decreased expression of RIPK3 mRNA (PMID 34876320)
- [the compound co-treated with sodium arsenite co-treated with monomethylarsonic acid co-treated with Cacodylic Acid] results in increased expression of RIPOR2 mRNA (PMID 34876320)
- [the compound co-treated with sodium arsenite co-treated with monomethylarsonic acid co-treated with Cacodylic Acid] results in increased expression of RNASE6 mRNA (PMID 34876320)
- [the compound co-treated with sodium arsenite co-treated with monomethylarsonic acid co-treated with Cacodylic Acid] results in decreased expression of RNF225 mRNA (PMID 34876320)
- [the compound co-treated with sodium arsenite co-treated with monomethylarsonic acid co-treated with Cacodylic Acid] results in decreased expression of RNF24 mRNA (PMID 34876320)
- [the compound co-treated with sodium arsenite co-treated with monomethylarsonic acid co-treated with Cacodylic Acid] results in increased expression of ROS1 mRNA (PMID 34876320)
- [the compound co-treated with sodium arsenite co-treated with monomethylarsonic acid co-treated with Cacodylic Acid] affects the expression of RPPH1 mRNA (PMID 34876320)
- [the compound co-treated with sodium arsenite co-treated with monomethylarsonic acid co-treated with Cacodylic Acid] results in decreased expression of RSKR mRNA (PMID 34876320)
- [the compound co-treated with sodium arsenite co-treated with monomethylarsonic acid co-treated with Cacodylic Acid] results in increased expression of RUBCNL mRNA (PMID 34876320)
- [the compound co-treated with sodium arsenite co-treated with monomethylarsonic acid co-treated with Cacodylic Acid] results in increased expression of RYR1 mRNA (PMID 34876320)
- [the compound co-treated with sodium arsenite co-treated with monomethylarsonic acid co-treated with Cacodylic Acid] results in increased expression of RYR3 mRNA (PMID 34876320)
- [the compound co-treated with sodium arsenite co-treated with monomethylarsonic acid co-treated with Cacodylic Acid] results in increased expression of S100G mRNA (PMID 34876320)
- [the compound co-treated with sodium arsenite co-treated with monomethylarsonic acid co-treated with Cacodylic Acid] results in increased expression of S1PR4 mRNA (PMID 34876320)
- [the compound co-treated with sodium arsenite co-treated with monomethylarsonic acid co-treated with Cacodylic Acid] results in increased expression of SACS mRNA (PMID 34876320)
- [the compound co-treated with sodium arsenite co-treated with monomethylarsonic acid co-treated with Cacodylic Acid] results in increased expression of SAMD4 mRNA (PMID 34876320)
- [the compound co-treated with sodium arsenite co-treated with monomethylarsonic acid co-treated with Cacodylic Acid] results in increased expression of SAMSN1 mRNA (PMID 34876320)
- [the compound co-treated with sodium arsenite co-treated with monomethylarsonic acid co-treated with Cacodylic Acid] results in increased expression of SASH3 mRNA (PMID 34876320)
- [the compound co-treated with sodium arsenite co-treated with monomethylarsonic acid co-treated with Cacodylic Acid] results in increased expression of SCEL mRNA (PMID 34876320)
- [the compound co-treated with sodium arsenite co-treated with monomethylarsonic acid co-treated with Cacodylic Acid] results in increased expression of SCN4A mRNA (PMID 34876320)

Compound: sodium arsenate (MeSH C009277)
